# transcriptional regulator
KEGG ortholog K07745

## Functional classification
KEGG Orthology (KO) > Not Included in Pathway or Brite > Unclassified: genetic information processing > Transcription

## Cross-references
COG: COG1318
